CNTFR-AS1 (Homo sapiens): relations recorded in Comparative Toxicogenomics Database
This database curates links between chemicals and genes. Its gene-to-gene pairs are inferred by rule, often only because both genes are linked to the same chemical, so the cited papers may not show a direct effect.

CNTFR-AS1 has its expression controlled by NOG [PMID 27188386].
CNTFR-AS1 is affected by dorsomorphin [PMID 27188386]; gold molecular entity [PMID 34973136]; malathion [PMID 37047231]; silicon dioxide [PMID 34973136]; valproic acid [PMID 26272509, 27188386, 29154799].